3-Ketosphingosine (cpd03649) in ModelSEED biochemistry

formula C18H36NO2, charge 1, mass 298.0; SMILES CCCCCCCCCCCCC/C=C/C(=O)[C@@H]([NH3+])CO; InChIKey VWTPJNGTEYZXFV-ZWKQNVPVSA-O

KEGG C06121

Formed in:
- NADP + Sphingoid <=> NADPH + H+ + 3-Ketosphingosine (rxn01412)
Consumed in:
- FADH2 + 3-Ketosphingosine => FAD + 3-Dehydrosphinganine (rxn02863)
- CoA + CO2 + 3-Ketosphingosine <=> L-Serine + H+ + (2E)-Hexadecenoyl-CoA (rxn03457)